# sur-5, Protein SUR-5 (Caenorhabditis elegans)

Lipid-related gene in the LIPID MAPS Proteome Database (LMP008708). Gene ID 180992. UniProt Q21166.

Synonyms: CELE_K03A1.5
Alternate names: Protein SUR-5
EC Number: 6.2.1.16
Catalytic Activity: ATP + acetoacetate + CoA = AMP + diphosphate + acetoacetyl-CoA.
Function: Activates acetoacetate to acetoacetyl-CoA (By similarity). Negatively regulates let-60 Ras activity during vulval induction. {ECO:0000250, ECO:0000269 PubMed:9671465}.
Similarity: Belongs to the ATP-dependent AMP-binding enzyme family. {ECO:0000305}.
Subcellular Location: Cytoplasm {ECO:0000269 PubMed:9671465}. Nucleus {ECO:0000269 PubMed:9671465}.
Tissue Specificity: Present in most cells of the organism. {ECO:0000269 PubMed:9671465}.
KEGG pathways: Butanoate metabolism
GO function: acetoacetate-CoA ligase activity (IEA); ATP binding (IEA)
GO process: fatty acid metabolic process (IEA)
GO component: cytoplasm (IEA); nucleus (IEA)
Domains: AMP-binding enzyme C-terminal domain; AMP-binding, conserved site; AMP-dependent synthetase/ligase; Acetoacetyl-CoA synthase